MNXR104652: Sulfite reductase (ferredoxin dependent)

Reaction: hydrogen sulfide (MNXM1366460) + 3 Ferredoxin (oxidized form 4:2) (MNXM145541) + 3 H2O (WATER) = 3 Ferredoxin (reduced form 4:2) (MNXM145542) + sulfite (MNXM726339)
Not balanced or not checked.
Compounds:
- hydrogen sulfide (MNXM1366460; chebi:29919), HS, charge -1, SMILES [H][S-]
- Ferredoxin (oxidized form 4:2) (MNXM145541; biggM:fdxo_42)
- H2O (WATER; mnx:WATER), H2O, charge 0, SMILES [H]O[H]
- Ferredoxin (reduced form 4:2) (MNXM145542; biggM:fdxr_42)
- sulfite (MNXM726339; chebi:17359), O3S, charge -2, SMILES O=S([O-])[O-]

The same reaction in each source database:
- BiGG SULR3 (Sulfite reductase (ferredoxin dependent)): 3 H2O H2O + Hydrogen sulfide + 3 Ferredoxin (oxidized form 4:2) = 8 H+ + Sulfite + 3 Ferredoxin (reduced form 4:2)
